Pathway figure: Cooperative down-regulation of ribosomal protein L10 and NFKB signaling pathway is responsible for the anti-proliferative effects by DMAPT in pancreatic cancer cells
Paper: Cooperative down-regulation of ribosomal protein L10 and NF-κB signaling pathway is responsible for the anti-proliferative effects by DMAPT in pancreatic cancer cells. Chen Shi, et al. Oncotarget. 2017 May 23;8(21):35009-35018. PMC5471030, F7
Text mining of the figure suggests these Homo sapiens genes: RPL10, RPL15, IKBKG, RELA, SYT1, GORASP1, WNK1

Caption: . Proposed mechanism of action of DMAPT.
